# REP-associated tyrosine transposase (rayT, b0228, UniProt Q47152)

Organism: Escherichia coli K-12 MG1655
General function: transposition, DNA-mediated
Specific function: Transposase that is always flanked by repeated extragenic palindrome (REP) sequences, which are clustered in structures called bacterial interspersed mosaic elements (BIMEs). RayT catalyzes cleavage and recombination of BIMEs. Binds REP sequences and cleaves BIMEs both upstream and downstream of the REP sequence. Could be important in the creation of BIME variability and amplification.

## Gene Ontology
Function: DNA recombination; sequence-specific DNA binding; structure-specific DNA binding; transposase activity; transposition, DNA-mediated